HDGFRP2: innate immunity interactions
Curated in InnateDB. Organism: Homo sapiens.

- ZDHHC7 interacts with HDGFRP2 (physical association). anti tag coimmunoprecipitation, epithelial cell, embryonic kidney cell line, PMID 26186194